SCO4836 regulon
Streptomyces scabiei 87.22, RegPrecise 3

Biological process: Metabolite transport
Regulator family: GntR/MocR
Regulator locus tag: SCAB_69291, SCAB_77981
Regulog: SCO4836 - Streptomycetaceae
Regulator type: Transcription factor
Size: 1 genes in 1 operons
Method: comparative genomics reconstruction; positions are relative to the first gene's start codon

Regulated operons:
- pcaC. Sites: AGATCGGCCCCG-(12)-GAATTGACCCAC at -94 (score 7.1); GAATTGACCCAC-(12)-GAAATGCACCCT at -70 (score 8.6). Genes: pcaC (SCAB_69301): 4-carboxymuconolactone decarboxylase domain/alkylhydroperoxidase AhpD family core domain protein.
